Reaction: (2Z,4Z)-2-hydroxy-6-oxonona-2,4-dienoic acid (MNXM1368674) + H(+) (MNXM1) = 3-propylcatechol (MNXM36792) + O2 (MNXM735438)
Mass and charge balanced.

The same reaction in each source database:
- ModelSEED: O2 + 1,2-benzenediol, 3-propyl- = H+ + (2Z,4Z)-2-hydroxy-6-oxonona-2,4-dienoic acid

Names: 3-propylcatechol-1,2-dioxygenase; RXN-13154.c
EC numbers: 1.13.11.-
Source identifiers: ModelSEED rxn23426
MetaNetX MNXR197454
